induced spawning leads to Increased, Reproductive Success
Key event relationship 1325, AOP-Wiki
Upstream event: induced spawning
Downstream event: Increased, Reproductive Success

Part of:
- 5-hydroxytryptamine transporter (5-HTT) inhibition leading to population increase (AOP 195)